SLC35B2 (Homo sapiens): relations recorded in Recon X
The pairs below are inferred automatically from reactions and complexes. Any citations are for those, not for the pair itself.

SLC35B2 catalyses a step that follows the step catalysed by PAPSS1 [PMID 8619989, 9576487, 9668121, 9771708, 11931637, 12716056 and 2 more]; PAPSS2 [PMID 8619989, 9576487, 9668121, 9771708, 11931637, 12716056 and 2 more].
SLC35B2 catalyses a step that precedes the step catalysed by BPNT1 [PMID 10224133, 12716889]; CHST1 [PMID 8619989, 8991509, 9405439, 9714738, 12403612, 12716889 and 1 more]; CHST11 [PMID 1147079, 8619989, 10722746, 10781601, 11056388, 11139592 and 5 more]; CHST12 [PMID 1147079, 8619989, 10722746, 10781601, 11056388, 11139592 and 5 more]; CHST13 [PMID 1147079, 8619989, 10722746, 10781601, 11056388, 11139592 and 5 more]; CHST14 [PMID 1147079, 8619989, 10722746, 10781601, 11056388, 11470797 and 8 more]; CHST2 [PMID 8619989, 9722682, 10330415, 10491328, 10913333, 11042394 and 6 more]; CHST3 [PMID 8619989, 8991509, 9405439, 9714738, 9883891, 10781596 and 10 more]; CHST4 [PMID 8619989, 9722682, 10330415, 10491328, 10913333, 11278593 and 4 more]; CHST6 [PMID 8619989, 9722682, 10330415, 10491328, 10913333, 11017086 and 8 more]; CHST7 [PMID 8619989, 8991509, 9714738, 9883891, 10781596, 10913333 and 4 more]; GAL3ST1 [PMID 1330860, 8619989, 8830034, 9030544, 12716889, 16492677 and 1 more]; GLCE [PMID 7601448, 9230113, 9601056, 9915799, 11087757, 12634318 and 1 more]; HS2ST1 [PMID 8619989, 9455484, 10187838, 10677367, 12512855, 12716889 and 2 more]; HS3ST1 [PMID 8619989, 9346953, 9988767, 12138164, 12512855, 12716889 and 2 more]; HS3ST2 [PMID 8619989, 9346953, 9988767, 9988768, 12138164, 12512855 and 3 more]; HS3ST3A1 [PMID 8619989, 9346953, 9988767, 9988768, 10608887, 12138164 and 4 more]; HS3ST3B1 [PMID 8619989, 9346953, 9988767, 9988768, 10608887, 12138164 and 4 more]; HS3ST4 [PMID 8619989, 9346953, 9988767, 9988768, 10608887, 12138164 and 5 more]; HS3ST5 [PMID 8619989, 9346953, 9988767, 9988768, 12138164, 12512855 and 3 more]; HS6ST1 [PMID 8619989, 9535912, 10644753, 12492399, 12512855, 12716889 and 2 more]; HS6ST2 [PMID 8619989, 9535912, 10644753, 12492399, 12512855, 12716889 and 2 more]; HS6ST3 [PMID 8619989, 9535912, 10644753, 12492399, 12512855, 12716889 and 2 more]; NDST1 [PMID 7601448, 8619989, 9230113, 9601056, 9915799, 11087757 and 4 more]; NDST2 [PMID 7601448, 8619989, 9230113, 9601056, 9915799, 11087757 and 4 more].
SLC35B2 catalyses a step that precedes the step catalysed by NDST3 [PMID 7601448, 8619989, 9230113, 9601056, 9915799, 11087757 and 4 more]; NDST4 [PMID 7601448, 8619989, 9230113, 9601056, 9915799, 11087757 and 4 more]; SULT1A2 [PMID 11535246, 12716889, 15293241]; SULT1E1 [PMID 1588921, 8185618, 11535246, 12716889]; SULT2A1 [PMID 1588921, 9799594, 11535246, 12145317, 12716889, 16399349]; SULT2B1 [PMID 9799594, 12145317, 12716889]; SULT4A1 [PMID 8767510, 9463486, 10199779, 11397879, 12039030, 12716889]; UST [PMID 8619989, 10187838, 12512856, 12716889, 16492677].
SLC35B2 controls transport of the chemical 3'-phosphonato-5'-adenylyl sulfate(4-) [PMID 8619989, 12716889, 16492677].